Cysteine Metabolism in Escherichia coli HS
Subsystem of iEcHS_1320, a genome-scale metabolic model of Escherichia coli HS. It holds 14 reactions and 25 genes.

1. Alanyl aminopeptidase (cys-gly) (AMPTASECG), EC 3.4.11.2, 3.4.13.18, 3.4.11.23, 3.4.11.1, 3.4.13.-
   Cys Gly + H2O → L-Cysteine + Glycine  (cytosol)
   Genes: pepD or pepN or pepA or pepB

2. Cysteine Desulfhydrase (CYSDS), EC 4.4.1.28, 4.4.1.8, 4.4.1.1
   L-Cysteine + H2O → Hydrogen sulfide + Ammonium + Pyruvate  (cytosol)
   Genes: tnaA or metC

3. Cysteine synthase (CYSS), EC 2.5.1.47, 2.5.1.65
   O-Acetyl-L-serine + Hydrogen sulfide → Acetate + L-Cysteine + H+  (cytosol)
   Genes: cysK or cysM

4. D-cysteine desulfhydrase (CYSDDS), EC 4.4.1.15
   D-Cysteine + H2O → Hydrogen sulfide + Ammonium + Pyruvate  (cytosol)
   Genes: dcyD

5. L-cysteine sulfinic acid desulfurase (CYSSADS), EC 4.1.1.12, 4.4.1.1
   3-Sulfino-L-alanine + 2 H+ → L-Alanine + Sulfur dioxide  (cytosol)
   Genes: csdA

6. 3-mercaptopyruvate sulfurtransferase (MCPST), EC 2.8.1.2
   Hydrogen cyanide + Mercaptopyruvate → H+ + Pyruvate + Thiocyanate  (cytosol)
   Genes: sseA

7. Sulfate adenyltransferase (SADT2), EC 2.7.7.4
   ATP + GTP + H2O + Sulfate → Adenosine 5'-phosphosulfate + GDP + Phosphate + Diphosphate  (cytosol)
   Genes: cysN and cysD

8. Adenylyl-sulfate kinase (ADSK), EC 2.7.1.25
   Adenosine 5'-phosphosulfate + ATP → ADP + H+ + 3'-Phosphoadenylyl sulfate  (cytosol)
   Genes: cysC

9. Phosphoadenylyl-sulfate reductase (thioredoxin) (PAPSR), EC 1.8.4.8
   3'-Phosphoadenylyl sulfate + Reduced thioredoxin → 2 H+ + Adenosine 3',5'-bisphosphate + Sulfite + Oxidized thioredoxin  (cytosol)
   Genes: (cysH and EcHS_A2739) or (cysH and trx)

10. 3',5'-bisphosphate nucleotidase (BPNT), EC 3.1.3.7, 3.1.3.97
   H2O + Adenosine 3',5'-bisphosphate → AMP + Phosphate  (cytosol)
   Genes: cysQ

11. Sulfite reductase (NADPH2) (SULR), EC 1.8.1.2
   5 H+ + 3 NADPH + Sulfite → 3 H2O + Hydrogen sulfide + 3 NADP+  (cytosol)
   Genes: cysI and cysJ

12. Phosphoadenylyl-sulfate reductase (glutaredoxin) (PAPSR2), EC 1.8.4.8
   Glutaredoxin (reduced) + 3'-Phosphoadenylyl sulfate → Glutaredoxin (oxidized) + 2 H+ + Adenosine 3',5'-bisphosphate + Sulfite  (cytosol)
   Genes: (cysH and grxA) or (cysH and grxB) or (cysH and EcHS_A1732) or (cysH and grxC)

13. Serine O-acetyltransferase (SERAT), EC 2.3.1.30
   Acetyl-CoA + L-Serine ⇌ O-Acetyl-L-serine + CoA  (cytosol)
   Genes: cysE

14. S-sulfo-L-cysteine sulfite lyase (SCYSSL)
   2 Reduced glutathione + S-Sulfo-L-cysteine → L-Cysteine + Oxidized glutathione + H+ + Sulfite  (cytosol)

Genes: cysC, pepD, pepN, pepA, pepB, cysQ, dcyD, tnaA, metC, cysK, cysM, csdA, sseA, cysH, EcHS_A2739, trx, grxA, grxB, EcHS_A1732, grxC, cysI, cysJ, cysN, cysD, cysE